Drug group: Pirarubicin
KEGG drug group DG00702

[Class]
- Antineoplastic
- DG01682  Anthracycline antineoplastic
- DG01529  Topoisomerase inhibitor
- DG01527  Topoisomerase II inhibitor

[Members]
- D01885  Pirarubicin (JP19/INN)
- D08386  Pirarubicin hydrochloride  <JP>

[Comment]
- ATC code: L01DB08
